Tnfrsf9 (MGI:MGI:1101059)
Organism: Mus musculus
Type: Gene Ontology causal activity model

Annotated activities:
- Tnfrsf9 has cytokine binding; input Tnfsf9 [physical interaction: PMID 18640726]
- Tnfrsf9 has identical protein binding; input Tnfrsf9 [physical interaction: PMID 18640726]
- Tnfrsf9 acts causally upstream of or within negative regulation of interleukin-12 production [mutant phenotype: PMID 18640726]
- Tnfrsf9 acts causally upstream of or within regulation of cell population proliferation [direct assay: PMID 8405064]
- Tnfrsf9 acts causally upstream of or within negative regulation of interleukin-10 production [mutant phenotype: PMID 18640726]
- Tnfrsf9 has signaling receptor activity [physical interaction: PMID 8405064]
Other statements:
- Tnfrsf9 (located in external side of plasma membrane (part of CD4-positive, alpha-beta T cell)) [direct assay: PMID 18640726]
- Tnfrsf9 (located in external side of plasma membrane (part of CD8-positive, alpha-beta T cell)) [direct assay: PMID 18640726]
- Tnfrsf9 (located in external side of plasma membrane (part of T cell; part of spleen)) [direct assay: PMID 19008373]
- Tnfrsf9 (located in extracellular region (part of CD4-positive, alpha-beta T cell)) [direct assay: PMID 18640726]
- Tnfrsf9 (located in extracellular region (part of CD8-positive, alpha-beta T cell)) [direct assay: PMID 18640726]